Organism: Homo sapiens
Source: CORUM
Cell line: T47D cells
Purification: molecular sieving
Reference: PMID 9751728

Subunits (3):
- NCOA1 (nuclear receptor coactivator 1): Nuclear receptor coactivator 1
- NCOA2 (nuclear receptor coactivator 2): Nuclear receptor coactivator 2
- PGR (progesterone receptor): Progesterone receptor

Complex: NCOA1-NCOA2-PGR complex
Formation of the NCOA1-NCOA2-PGR complex is increased by progesterone.
Synonyms: SRC1-TIF2-PGR complex
Functions: nucleus; response to progesterone
Drugs: Using gel filtration experiments in T47D cells, it was shown that progesterone increases the formation of the NCOA1-NCOA2-PGR complex (PMID: 9751728).
